Tetrahydrofolate biosynthesis in Staphylococcus aureus (strain COL)

Class: Cofactor biosynthesis

Sub-pathway: 2-amino-4-hydroxy-6-hydroxymethyl-7,8-dihydropteridine diphosphate from 7,8-dihydroneopterin triphosphate
Step 3 of 4: Dihydroneopterin aldolase, gene folB (SACOL0559), UniProt Q5HIG0, EC 4.1.2.25, 5.1.99.8
  7,8-dihydroneopterin = 6-hydroxymethyl-7,8-dihydropterin + glycolaldehyde [RHEA:10540]
  7,8-dihydroneopterin = 7,8-dihydromonapterin [RHEA:45328]

Sub-pathway: 7,8-dihydrofolate from 2-amino-4-hydroxy-6-hydroxymethyl-7,8-dihydropteridine diphosphate and 4-aminobenzoate
Step 1 of 2: Dihydropteroate synthase, gene folP (SACOL0558), UniProt Q5HIG1, EC 2.5.1.15
  (7,8-dihydropterin-6-yl)methyl diphosphate + 4-aminobenzoate = 7,8-dihydropteroate + diphosphate [RHEA:19949]
  Cofactors: Mg(2+)

Sub-pathway: 5,6,7,8-tetrahydrofolate from 7,8-dihydrofolate
Step 1 of 1: Dihydrofolate reductase, gene folA (SACOL1461), UniProt Q5HFZ7, EC 1.5.1.3
  (6S)-5,6,7,8-tetrahydrofolate + NADP(+) = 7,8-dihydrofolate + NADPH + H(+) [RHEA:15009]
